Ortholog: motilin
KEGG ortholog K05265
Symbol: MLN

## Pathways
  Neuroactive ligand-receptor interaction (map04080)
  Hormone signaling (map04081)

## Functional classification
  KEGG Orthology (KO) > Brite Hierarchies > Protein families: signaling and cellular processes > Cytokines and neuropeptides
  Cytokines and neuropeptides > Neuropeptides > GPCR binding

## Genes in model organisms
  Homo sapiens (human): MLN
  Rattus norvegicus (rat): Mln

## References
  Bond CT et al. Characterization of complementary deoxyribonucleic acid for precursor of porcine motilin. Mol Endocrinol 2:175-80 (1988) PMID:2456453
